Reaction: H2O + Acceptor + 2-Furoyl-CoA <-> Reduced acceptor + S-(5-Hydroxy-2-furoyl)-CoA (SABIO-RK)